RPS6KB2 (ribosomal protein S6 kinase B2)
Homo sapiens, PhosphoSitePlus regulatory sites

Protein type: EC 2.7.11.1; KINASE; Kinase, protein; Protein kinase, AGC; Protein kinase, Ser/Thr (non-receptor); Translation
UniProt: Q9UBS0

Modified sites with a known effect (6):
- S410 phosphorylation: SFQPKLRsPRRLNSS | function: enzymatic activity, induced | PMID 11108720
- S417 phosphorylation: SPRRLNSsPRAPVSP | function: enzymatic activity, induced | PMID 11108720
- S423 phosphorylation: SSPRAPVsPLKFSPF | function: enzymatic activity, induced | PMID 11108720
- S473 phosphorylation: PPSGTKKsKRGRGRP | function: intracellular localization | PMID 12529391
- R475 dimethylation: SGTKKSKrGRGRPGR | function: intracellular localization | note: promotes cell survival | PMID 37240151
- R477 dimethylation: TKKSKRGrGRPGR__ | function: intracellular localization | note: promotes cell survival | PMID 37240151
